ipoprotein LpqH
KEGG ortholog K14953
Symbol: lpqH

Pathways
* Tuberculosis (map05152)

Genes in model organisms
* Mycobacterium tuberculosis H37Rv: lpqH

References
* Pennini ME et al. CCAAT/enhancer-binding protein beta and delta binding to CIITA promoters is associated with the inhibition of CIITA expression in response to Mycobacterium tuberculosis 19-kDa lipoprotein. J Immunol 179:6910-8 (2007) doi:10.4049/jimmunol.179.10.6910
* Jo EK et al. Intracellular signalling cascades regulating innate immune responses to Mycobacteria: branching out from Toll-like receptors. Cell Microbiol 9:1087-98 (2007) doi:10.1111/j.1462-5822.2007.00914.x
* Shin DM et al. Mycobacterial lipoprotein activates autophagy via TLR2/1/CD14 and a functional vitamin D receptor signalling. Cell Microbiol 12:1648-65 (2010) doi:10.1111/j.1462-5822.2010.01497.x
